Pathway figure: SNP-SNP interaction analysis of NFKB signaling pathway on breast cancer survival
Paper: SNP-SNP interaction analysis of NF-κB signaling pathway on breast cancer survival. Maral Jamshidi, et al. Oncotarget. 2015 Nov 10;6(35):37979-37994. PMC4741978, F3
Possible Homo sapiens genes, matched automatically to the figure's text: TRAF2, TRAF3, NFKB2, NFKB1

Caption: BAFFR activates the NF-κB, mainly through the non-canonical pathway whereas TNFR1 activates the canonical NF-κB pathway and TNFR3 activates both pathways. The survival effect observed in the SNP interaction analyses might be due to simultaneous perturbation of BAFFR and TNFR1/TNFR3 which might affect both the canonical and the non-canonical NF-κB pathways or their dynamics. Genes annotated to the SNP pair significant in the dominant model: TRAF2 functions as a molecular bridge linking the receptors to downstream kinases. TRAIL-R4 has been suggested to activate the non-canonical pathway through TRAF2-NIK-IKK cascade. The observed survival effect by SNP interaction might be mediated through TRAF2 and TRAIL-R4 interplay.
